Manganese gluconate (USP)
KEGG drug D04853

[Properties]
Formula: (C6H11O7)2. Mn. xH2O

[Efficacy]
Supplement (manganese)

[Cross-references]
CAS: 6485-39-8
PubChem: 47206630
LigandBox: D04853
